Hsd17b10 (MGI:MGI:1333871)
GO-CAM causal activity model. Organism: Mus musculus.

Other statements:
- Hsd17b10 (located in endoplasmic reticulum) [direct assay: PMID 15962010]
- Hsd17b10 (located in mitochondrial inner membrane) [high throughput direct assay: PMID 12865426]
- Hsd17b10 (located in mitochondrial nucleoid) [direct assay: PMID 24703694]
- Hsd17b10 (located in mitochondrion (part of brain)) [high throughput direct assay: PMID 14651853]
- Hsd17b10 (located in mitochondrion (part of heart)) [high throughput direct assay: PMID 14651853]
- Hsd17b10 (located in mitochondrion (part of liver)) [high throughput direct assay: PMID 14651853]
- Hsd17b10 (located in mitochondrion (part of metanephros)) [high throughput direct assay: PMID 14651853]
- Hsd17b10 (located in mitochondrion) [direct assay: PMID 24703694]